enviPath rule [2-halo]Maleylacetate derivative + tetrahalo-cis,cis-Muconate + [mono-, di-, or tri-halo]cis,cis-Muconate derivative + 3,5-Dichloro-2-methylmuconate > Succinate + Malonate + 2-Methyl-3-oxoadipate: [#1,#17,#35,#53][#6:3]([#6:4]([#1,#9,#17,#35,#53])=[#6:5]([#1,!#9!#17!#35!#53:14])-[#6:6](-[#8-:8])=[O:7])=[#6:2]([#1,#17,#35,#53])-[#6:1](-[#8-:15])=[O:16]>>[#8-:15]-[#6:1](=[O:16])-[#6:2]-[#6:3]-[#6:4](-[#8-])=O.[#8-:8]-[#6:6](=[O:7])-[#6:5]-[#1,!#9!#17!#35!#53:14]

[#1,#17,#35,#53][#6:3]([#6:4]([#1,#9,#17,#35,#53])=[#6:5]([#1,!#9!#17!#35!#53:14])-[#6:6](-[#8-:8])=[O:7])=[#6:2]([#1,#17,#35,#53])-[#6:1](-[#8-:15])=[O:16]
[$([#8-]C(=O)[C;h1]=[C;h1][C;h1]=[C;h1]C([#8-])=O)]
[#8-:15]-[#6:1](=[O:16])-[#6:2]-[#6:3]-[#6:4](-[#8-])=O.[#8-:8]-[#6:6](=[O:7])-[#6:5]-[#1,!#9!#17!#35!#53:14]